EC 2.1.1.402: sialate 8-O-methyltransferase

Reaction catalysed:
- N-acetylneuraminate + S-adenosyl-L-methionine = N-acetyl-8-O-methylneuraminate + S-adenosyl-L-homocysteine + H(+)
Other names: N-acetylneuraminate 8-O-methyltransferase
Comments:
- The enzyme has been isolated from gonads of the starfish Asterias rubens.
- It methylates N-glycolylneuraminate with equal specificity.
- Oligosaccharides containing N-acetyl-alpha-neuraminyl-(2->3)-beta-D-galactosyl-(1->3)-N-acetyl-D-galactosyl structures are also methylated.
Class: Transferases (EC 2.-.-.-) > Transferring one-carbon groups (EC 2.1.-.-) > Methyltransferases (EC 2.1.1.-)
Rhea reactions: N-acetylneuraminate + S-adenosyl-L-methionine = N-acetyl-8-O-methylneuraminate + S-adenosyl-L-homocysteine + H(+) (RHEA:85499)
